melanosome lumenal side
Organism: Homo sapiens
Source: Membranome, side

Members (6):
- DCT, GPNMB, MLANA, PMEL, TYR, TYRP1